lipid A-core biosynthesis (Salmonella)

Organisms with evidence: Escherichia coli str. K-12 substr. MG1655
Source: MetaCyc
The source copy stores no step order; order and directions below are inferred from shared metabolites.

Identifier: PWY1R65-1
Pathway class: Lipid A-core Biosynthesis
Expected taxonomic range: Salmonella

Reactions in order:
1. ADP-L-glycero-β-D-manno-heptose + α-D-Kdo-(2→4)-α-D-Kdo-(2→6)-lipid A (E. coli) => heptosyl-Kdo2-lipid A + ADP + H+ (EC 2.4.99.23; RXN0-5118)
   enzyme: ADP-heptose:Kdo2-lipid A heptosyltransferase [Escherichia coli], encoded by waaC (b3621); located in cytosol, inner membrane (sensu Gram-negative Bacteria)
2. ADP-L-glycero-β-D-manno-heptose + heptosyl-Kdo2-lipid A => (heptosyl)2-Kdo2-lipid A + ADP + H+ (EC 2.4.99.24; RXN0-5061)
   enzyme: ADP-heptose—LPS heptosyltransferase [Escherichia coli], encoded by waaF (b3620); located in cytosol
3. (heptosyl)2-Kdo2-lipid A + ATP => α-Hep-(1→3)-4-O-phospho-α-Hep-(1→5)-[α-Kdo-(2→4)]-α-Kdo-(2→6)-lipid A (E. coli) + ADP + H+ (EC 2.7.1.235; RXN-22461)
   enzyme: lipopolysaccharide core heptose (I) kinase, gene not recorded
4. ADP-L-glycero-β-D-manno-heptose + α-Hep-(1→3)-4-O-phospho-α-Hep-(1→5)-[α-Kdo-(2→4)]-α-Kdo-(2→6)-lipid A (E. coli) => (heptosyl)3-Kdo2-lipid A-phosphate (E. coli) + ADP + H+ (EC 2.4.99.25; RXN-22462)
   enzyme: lipopolysaccharide core heptosyltransferase, gene not recorded
5. UDP-α-D-glucose + (heptosyl)3-Kdo2-lipid A-phosphate (E. coli) => glucosyl-(heptosyl)3-Kdo2-lipid A-phosphate + UDP + H+ (EC 2.4.1.M73; RXN-22463)
   enzyme: lipopolysaccharide glucosyltransferase, gene not recorded
6. glucosyl-(heptosyl)3-Kdo2-lipid A-phosphate + ATP => H+ + glucosyl-(heptosyl)3-Kdo2-lipid A-bisphosphate + ADP (EC 2.7.1.-; RXN0-5123)
   enzyme: lipopolysaccharide core heptose (II) kinase [Escherichia coli], encoded by waaY (b3625); located in cytosol
7. UDP-α-D-galactose + glucosyl-(heptosyl)3-Kdo2-lipid A-bisphosphate => galactosyl-glucosyl-(heptosyl)3-Kdo2-lipid A-bisphosphate + UDP + H+ (EC 2.4.1.-; RXN0-5124)
   enzyme: lipopolysaccharide 1,6-galactosyltransferase [Escherichia coli], encoded by waaB (b3628); located in cytosol
8. UDP-α-D-galactose + galactosyl-glucosyl-(heptosyl)3-Kdo2-lipid A-bisphosphate => galactosyl-(1→3)-[galactosyl-(1→6)]-glucosyl-(1→3)-(heptosyl)3-Kdo2-lipid A-bisphosphate + UDP + H+ (EC 2.4.1.44; RXN-22172)
   enzyme: lipopolysaccharide 3-alpha-galactosyltransferase, gene not recorded
9. UDP-α-D-galactose + galactosyl-(1→3)-[galactosyl-(1→6)]-glucosyl-(1→3)-(heptosyl)3-Kdo2-lipid A-bisphosphate => UDP + H+ + galactosyl2-(glucosyl)2-(heptosyl)3-Kdo2-lipid A-bisphosphate (Salmonella typhimurium) (EC 2.4.1.-; RXN1R65-44)
   enzyme: lipopolysaccharide glucosyltransferase II, gene not recorded
10. UDP-N-acetyl-α-D-glucosamine + galactosyl2-(glucosyl)2-(heptosyl)3-Kdo2-lipid A-bisphosphate (Salmonella typhimurium) => lipid A-core oligosaccharide (Salmonella typhimurium) + UDP + H+ (EC 2.4.1.56; RXN-22502)
   enzyme: lipopolysaccharide N-acetylglucosaminyltransferase, gene not recorded

Genes (4): waaC, waaF, waaY, waaB
